Organism: Bacillus licheniformis DSM 13
Source: RegPrecise 3
Regulator type: RNA regulatory element
Size: 3 genes in 1 operons
Method: comparative genomics reconstruction; positions are relative to the first gene's start codon

Regulated operons:
Operon rplU-ysxB-rpmA
  Element: ACCCGTGCTACAACC... at -88 (score 62)
  rplU (BLi02923): LSU ribosomal protein L21p
  ysxB (BLi02922): FIG139598: Potential ribosomal protein
  rpmA (BLi02921): LSU ribosomal protein L27p

Regulon: L21_leader regulon
Biological process: Ribosome biogenesis
Regulator family: RF00559
Regulog: L21_leader - Bacillales
